Pathway figure: Nitric oxide-cGMP pathway facilitates acetylcholine release and bradycardia during vagal nerve stimulation in the guinea-pig in vitro
Paper: Nitric oxide-cGMP pathway facilitates acetylcholine release and bradycardia during vagal nerve stimulation in the guinea-pig in vitro. Neil Herring, et al. J Physiol. 2001 Sep 1;535(Pt 2):507-518. PMC2278790, Figure 6
Candidate Homo sapiens genes, from OCR of the figure and alias matching: PDE8B, ADCY7, PDE4C, ADCY9, ADCY8, PDE6B, SGCB, PDE4B, PDE4A, PDE3B, ADCY6, PDE4D, PDE1B, PDE3A, PDE2A, PDE7B, PDE11A, PRKAR2B, PDE1A, PDE1C, ADCY3, ADCY5, PDE6A, ADCY10, PDE10A, PDE6C, PDE7A, PDE8A, PDE9A, PRKAR1B, PRKAR2A, PRKACB, ADCY4, NOS1, PRKACA, ADCY1, ADCY2, PRKAR1A, PRKACG

Caption: Summary diagram showing the proposed mechanism by which nitric oxide (NO) generated by NO donors or neuronal nitric oxide synthase (nNOS) increases the heart rate response to vagal nerve stimulation. NO stimulates presynaptic soluble guanylyl cyclase (sGC) to produce cyclic guanine monophosphate (cGMP) which inhibits phosphodiesterase 3 (PDE 3). This elevates intracellular cyclic adenine monophosphate (cAMP, synthesized by adenylyl cyclase, AC) levels and increases the protein kinase A (PKA)-dependent phosphorylation of N-type calcium channels. Both N- and P-type calcium currents (ICa,N and ICa,P) control the exocytotic release of acetylcholine (ACh). Postsynaptically, ACh binds to muscarinic cholinergic (M2) receptors on sino-atrial node pacemaker cells and via several second messenger pathways reduces the L-type calcium current (ICa,L) and hyperpolarization-activated current (If), and increases the acetylcholine-dependent potassium current (IK,Ach) to decrease heart rate.
